Causal activity model. Organism: Xenopus laevis.

1. protein binding, enabled by trio.L [co-immunoprecipitation: PMID 32366678]
   input: dvl1.L [PMID 32366678]
   directly positively regulates (+) step 6 (rac1.L GTPase activity) [direct assay: PMID 32366678]

2. activity of cdh11.L [morpholino experiment: PMID 32366678]
   is causally upstream of step 3 (trio.L activity) [morpholino experiment: PMID 32366678]

3. activity of trio.L [morpholino experiment: PMID 32366678]
   directly positively regulates (+) step 6 (rac1.L GTPase activity) [morpholino experiment: PMID 32366678]

4. small GTPase binding, enabled by dvl1.L [direct assay: PMID 32366678]
   directly positively regulates (+) step 6 (rac1.L GTPase activity) [direct assay: PMID 32366678]

5. guanyl-nucleotide exchange factor activity, enabled by trio.L [direct assay: PMID 32366678]
   directly positively regulates (+) step 6 (rac1.L GTPase activity) [direct assay: PMID 32366678]

6. GTPase activity, enabled by rac1.L [direct assay: PMID 32366678]
   is causally upstream of or within, positive effect (+) step 7 (actin filament polymerization) [direct assay, morpholino experiment: PMID 32366678]

7. actin filament polymerization
   part of: lamellipodium assembly (part of cell migration (part of embryonic cranial skeleton morphogenesis; occurs in migratory neural crest cell)) [PMID 32366678]; filopodium assembly (part of cell migration (part of embryonic cranial skeleton morphogenesis; occurs in migratory neural crest cell)) [PMID 32366678]

Gene products: cdh11.L, dvl1.L, rac1.L, trio.L

Model: Xenopus trio, and cdh11 in development and neural cell migration.